Dihydrourocanate
KEGG compound C20522
Also called: Deaminohistidine; 3-(1H-Imidazol-4-yl)propanoate

Properties:
  Formula: C6H8N2O2
  Exact mass: 140.0586
  Mol weight: 140.14

Reactions:
  Dihydrourocanate + Acceptor <=> Urocanate + Reduced acceptor (R10330, EC 1.3.99.33)

Pathways:
  Histidine metabolism (map00340)

Cross-references:
  PubChem: 172232271
  PDB-CCD: MWQ[PDBj]
